Regulon: PhnF regulon
Species: Streptomyces griseus subsp. griseus NBRC 13350
Database: RegPrecise 3
Biological process: Phosphonate utilization; 2-aminoethylphosphonate utilization
Regulator family: GntR/Others
Regulator locus tag: SGR_4691
Regulog: PhnF - Streptomycetaceae
Regulator type: Transcription factor
Size: 6 genes in 1 operons
Method: comparative genomics reconstruction; positions are relative to the first gene's start codon

Regulated operons:
- COG0665-phnX-phnT-phnU-SGR_4696-phnT. Site: ACGGGTCTGGTCCAAA at -80 (score 3.8). Genes: COG0665 (SGR_4692): Putative FAD dependent oxidoreductase; phnX (SGR_4693): Phosphonoacetaldehyde hydrolase (EC 3.11.1.1); phnT (SGR_4694): Probable 2-aminoethylphosphonate ABC transporter, ATP-binding protein; phnU (SGR_4695): Probable 2-aminoethylphosphonate ABC transporter, permease protein 1; SGR_4696: 2-aminoethylphosphonate ABC transporter permease protein II (TC 3.A.1.9.1); phnT (SGR_4697): Probable 2-aminoethylphosphonate ABC transporter, permease protein 2.
